MNXR160866: Phospholipase A2 (20:5(5Z,8Z,11Z,14Z,17Z)/18:2(9Z,12Z)) (phosphatidylcholine)

Reaction: 1-20:5(5Z,8Z,11Z,14Z,17Z)-2-lysophosphatidylcholine + (9Z,12Z)-octadecadienoate = Phosphatidylcholine(20:5(5Z,8Z,11Z,14Z,17Z)/18:2(9Z,12Z)) + H2O
Not balanced or not checked.
Compounds:
- 1-20:5(5Z,8Z,11Z,14Z,17Z)-2-lysophosphatidylcholine (MNXM1091654; biggM:1agpc205)
- (9Z,12Z)-octadecadienoate (MNXM1108069; chebi:30245), C18H31O2, charge -1, SMILES CCCCC/C=C\C/C=C\CCCCCCCC(=O)[O-]
- Phosphatidylcholine(20:5(5Z,8Z,11Z,14Z,17Z)/18:2(9Z,12Z)) (MNXM1093799; biggM:pc205n3182n6)
- H2O (WATER; mnx:WATER), H2O, charge 0, SMILES [H]O[H]

The same reaction in each source database:
- BiGG PLA2PC_EPA_LNA_c (Phospholipase A2 (20:5(5Z,8Z,11Z,14Z,17Z)/18:2(9Z,12Z)) (phosphatidylcholine)): H+ + Linoleic acid (all cis C18:2) n-6 + 1-20:5(5Z,8Z,11Z,14Z,17Z)-2-lysophosphatidylcholine = H2O H2O + Phosphatidylcholine(20:5(5Z,8Z,11Z,14Z,17Z)/18:2(9Z,12Z))
